Pathway figure: Targeting Eukaryotic Proteases for Natural Products-Based Drug Development
Paper: Targeting Eukaryotic Proteases for Natural Products-Based Drug Development. Fatma H. Al-Awadhi, et al. Nat Prod Rep. ;37(6):827-860. PMC7406119, F13
Automatic matches of the figure's words to Homo sapiens gene names (unchecked): ACE, BEST1, AGTR1, ATM, SLC33A1, PGR-AS1, FUT3

Caption: Renin–angiotensin system (RAS) pathway and the structure of the renin inhibitor aliskiren inspired by pepstatin A.
